GAS2
Organism: Homo sapiens
Identifier: O43903
Protein name: Growth arrest-specific protein 2

Regulation collected from pathway and interaction resources:
1. CASP7 (Caspase-7) acts on GAS2 [HPRD-phos; PMID 1056466, 10564664]
2. CASP3 (Caspase-3) activates GAS2 [Cui2007, HPRD-phos, Macrophage, SIGNOR, Wang; PMID 10564664]
3. CASP3 complex activates GAS2 [SIGNOR; PMID 10564664]
4. E2F4 (Transcription factor E2F4) regulates transcription of GAS2 [HTRIdb; PMID 17531812]
5. ETV6 (Transcription factor ETV6) represses transcription of GAS2 [ExTRI, NTNU.Curated, TRRUST, DoRothEA confidence D; PMID 20679491]
6. HDAC3 (Histone deacetylase 3) represses transcription of GAS2 [TRRUST; PMID 20679491]
7. IRF8 (Interferon regulatory factor 8) represses transcription of GAS2 [ExTRI, TRRUST, DoRothEA confidence D; PMID 20679491]
8. STAT5A (Signal transducer and activator of transcription 5A) induces transcription of GAS2 [ExTRI, NTNU.Curated; PMID 12869589]
9. Small molecules without a cited paper, each acts on GAS2: 5311, 5352062, 6918638, 6918837 [CancerDrugsDB]
10. Cleavage at Asp278 by CASP7 [HPRD; PMID 1056466, 10564664]; CASP3 [HPRD, SIGNOR; PMID 10564664]

Intercellular roles and location: intracellular